Pathway: galactarate degradation
Organism: Salmonella typhi

Class: Carbohydrate acid metabolism

Sub-pathway: D-glycerate from galactarate
Step 2 of 3: 5-keto-4-deoxy-D-glucarate aldolase, gene garL (STY3431), UniProt Q8XGF9, EC 4.1.2.20
  5-dehydro-4-deoxy-D-glucarate = 2-hydroxy-3-oxopropanoate + pyruvate [RHEA:27726]
  2-dehydro-3-deoxy-D-glucarate = 2-hydroxy-3-oxopropanoate + pyruvate [RHEA:10268]
  Cofactors: Mg(2+)
  Evidence for the pathway: by sequence model
